Diverse functions of FAT1 in cancer progression: good, bad, or ugly?
The diverse functions of FAT1 in cancer progression: good, bad, or ugly?. Zhuo Georgia Chen, et al. J Exp Clin Cancer Res. 2022;41:248. PMC9377080, F2

Major signaling pathways affected by mutated FAT1. A Wnt/β-catenin signaling pathway: FAT1 can bind to β-catenin. Mutated FAT1 releases β-catenin from proteasomal degradation complex, which enhances the nuclear translocation and transcriptional activity of β-catenin. B Hippo/YAP1 activation and receptor tyrosine kinase (RTK) signaling pathways: Mutated FAT1 releases YAP1 from Hippo complex and activates it as a transcription factor. Mutated FAT1 also enhances HER3 activation and IRS1 expression, which may contribute to activation of multiple RTK signaling pathways. A potential link between YAP1 and ERBB signaling may be due to an autocrine loop through their ligand EGF and NRGs

Candidate Homo sapiens genes, from OCR of the figure and alias matching: LRP6, LRP5, FAT1, YAP1, HBEGF, NRG2, NRG1, EGFR, EGF, MTOR, IRS1
